H4C2 (histone cluster 1, H4b)
Signalling relations curated in SPIKE. Organism: Homo sapiens.

- Member of: H4 (family)
- Interacts with: TAF1 (IP) [PMID 16713569]